# Androstenedione signalling
Organism: Homo sapiens
Source: CellChatDB v2

Ligand -> receptor pairs (+ joins subunits):
Androstenedione (made or released through CYP17A1) -> AR (non-protein signaling)

Ligand-side genes: CYP17A1 (Steroid 17-alpha-hydroxylase/17,20 lyase)
Receptor genes: AR (Androgen receptor)